MNXR137326: Acyl-coenzyme A oxidase

Reaction: dodecanoyl-CoA + O2 = trans-delta2-dodecaenoyl-CoA + H2O2
Not balanced or not checked.
Compounds:
- dodecanoyl-CoA (MNXM1092909; chebi:57375), C33H54N7O17P3S, charge -4, SMILES CCCCCCCCCCCC(=O)SCCNC(=O)CCNC(=O)[C@H](O)C(C)(C)COP(=O)([O-])OP(=O)([O-])OC[C@H]1O[C@@H](N2C=NC3=C2N=CN=C3N)[C@H](O)[C@@H]1OP(=O)([O-])[O-]
- O2 (MNXM735438; chebi:15379), O2, charge 0, SMILES O=O
- trans-delta2-dodecaenoyl-CoA (MNXM22129; seedM:cpd16850)
- H2O2 (MNXM732620; chebi:16240), H2O2, charge 0, SMILES [H]OO[H]

The same reaction in each source database:
- ModelSEED rxn13065 (Acyl-coenzyme A oxidase; POX1_4): O2 + 2 H+ + Lauroyl-CoA = H2O2 + trans-delta2-dodecaenoyl-CoA
